RIOK2
Type: protein
Organism: Homo sapiens
Identifier: Q9BVS4
Protein name: Serine/threonine-protein kinase RIO2

Curated causal relations that act on it:
1. PLK1 (Serine/threonine-protein kinase PLK1) up-regulates the activity of RIOK2 by phosphorylation at Ser335 (TKEGSEFsFSDGEVA), Ser548 (KSSLEAAsFWGE), Ser380 (PEQIKEDsLSEESAD).
  Evidence (PMID 21880710; in vitro): Here, we report that the atypical protein kinase Rio2 is a novel substrate of Plk1 and can be phosphorylated by Plk1 at Ser-335, Ser-380, and Ser-548. Overexpression of Rio2 causes a prolonged mitotic exit whereas knockdown of Rio2 accelerates mitotic progression, suggesting that Rio2 is required for the proper mitotic progression. F urthermore, time-lapse imaging data show that overexpression of Rio2 but not Rio2 S3A results in a slowed metaphase-anaphase transition. Collectively, these findings strongly indicate that the Plk1-mediated phosphorylation of Rio2 regulates metaphase-anaphase transition during mitotic progression.
  Evidence (PMID 21880710; in vitro): Here, we report that the atypical protein kinase Rio2 is a novel substrate of Plk1 and can be phosphorylated by Plk1 at Ser-335, Ser-380, and Ser-548. Overexpression of Rio2 causes a prolonged mitotic exit whereas knockdown of Rio2 accelerates mitotic progression, suggesting that Rio2 is required for the proper mitotic progression.